Altered, Visual function leads to Increased Mortality
Key event relationship 2375, AOP-Wiki
Upstream event: Altered, Visual function
Downstream event: Increased Mortality

Taxa (evidence): zebrafish (high)
Life stages: All life stages (moderate)
Sex: Unspecific (moderate)

Part of:
- Thyroperoxidase inhibition leading to altered visual function via altered retinal layer structure (AOP 363)
- Thyroperoxidase inhibition leading to altered visual function via decreased eye size (AOP 364)
- Thyroperoxidase inhibition leading to altered visual function via altered photoreceptor patterning (AOP 365)
- Inhibition of Fyna leading to increased mortality via decreased eye size (Microphthalmos) (AOP 399)

Description:
In animals, whatever the taxa, visual abilities are strongly linked to their lifestyle (feeding, avoidance of predators, movement, protection....). When these capacities are impaired, they lead to reduced fitness and are therefore strongly linked to a decrease in survival, particularly in the early stages of life.

Biological plausibility:
Decreases in visual functions can have a strong impact on behavior, leading to changes in individual response and abilities in the environment, including, for example, perception of food or avoidance of predators. Variation in the visual system can also influence learning tasks when visual stimuli are used (Corral-López et al., 2017).
Sensory drive has been implicated in speciation in various taxa, largely based on phenotype-environment correlations and signatures of selection in sensory genes, including vision (Maan et al, 2017).
It is biologically plausible that an animal which has difficulties in finding food and avoiding predators will have lower survival chances in wildlife.

Empirical evidence:
Only very few studies are available in which it was demonstrated that decreased visual capacities lead to reduced survival of the organism. In general, mortality is rarely assessed but survival-reducing factors (feeding, predation) are mainly investigated. Here we consider the work about different toxicants that disrupt complex fish behaviors, such as predator avoidance, reproductive, and social behaviors. Toxicant exposure often completely eliminates the performance of behaviors that are essential to fitness and survival in natural ecosystems, frequently after exposures of lesser magnitude than those causing significant mortality (Brown et al., 2004).
- Fuiman et al. (2006) specifically investigated the importance of several putative survival skills for escaping a predator. They first analysed routine swimming, acoustic startle stimulus and visual startle stimulus of red drum larvae and subsequently performed a predation experiment using the same larvae in the presence of a live predator. The authors found that the effectiveness of escape responses was almost 100% and thus responsiveness determined survival under predation. Of the different putative survival skills, only visual responsiveness was significantly correlated to escape potential, while others such as acoustic responsiveness were not significantly contributing to escape potential. Further investigation showed that only visual responsiveness differed significantly between poorly responding larvae and better responders.
- Dehnert et al., 2019: In zebrafish, 2, 4-Dichlorophenoxyacetic acid exposure during eye development impaired visual behavior, i.e. reduced prey capture. Additionally, exposed fish showed reduced neural activity within the optic tectum following prey exposure.
- Besson et al., 2020 exposed metamorphosing convict surgeonfish to pharmacological treatments. They performed a 10−6 M NH3 treatment (a TH antagonist) to achieve TH signal disruption and they observed an adverse outcome on retinal layer level. Repressed retinal development at both day 2 and day 5 with a 10-25 % decrease of bipolar cell density was detected. They followed up with a behavior test at day 2 with blacktail snapper as a predator and got the following results:
1. In the test using chemical cues of the predator the NH3-treated fish did not discriminate between water sources, while control fish clearly avoided predator cues.
2. In the visual cues test the NH3-treated fish showed no preference and spent 25 % more time in visual stimulus compared to controls.
3. In a survival predation test in an in situ arena they observed that day 2 NH3 treated fish exhibited 30% lower survival than d2 control fish.
- Furthermore Besson et al., 2020 conducted a Chlorpyrifos (CPF) treatment 30 μg L−1 and observed a significant reduction (25%) in T4 levels at day 2 in CPF30 fish, as well as significantly reduced T3 levels in CPF30 fish (28%) compared with control fish. CPF30 fish also exhibited reduced densities of bipolar cell (10%) of retinal layer and CPF30 fish experienced lower survival.
- Flamarique et al. (2013) showed that thyroid hormone treatment impacted the development of the visual system in rainbow trout and reduced the distances and angles at which prey were located (variables that are known indicators of foraging performance). Using optical measurements and photon-catch calculations, the study showed that control rainbow trouts perceived prey (Daphnia) with greater contrast compared to thyroid-hormone-treated fish. Reduced foraging performance is likely to reduce survival in the wild.
- Heijlen et al. (2014) showed that knockdown of Type 3 Iodothyronine Deiodinase, known to disrupt eye development (Houbrechts et al. (2016), causes embryos to spend significantly less time moving, and perturbs the escape response after a tactile stimulus. An inability to escape predators likely reduces survival in the wild.

Uncertainties and inconsistencies:
It is obvious that impaired vision leads to higher mortality, as the sense of sight is important for survival, and if it is impaired, feeding or escape becomes more difficult. However, the number of studies investigating this connection is limited. It is often unclear to what extent this relationship is determined by altered visual function versus other pathways such as alterations in muscle development or other factors contributing to these types of behaviour. Also, the natural conditions, which depend on many variables, are difficult to reproduce in the laboratory or to compare between different laboratories.

Known modulating factors:
Increase according to global health of the population (e.g on trout (Post and Parkinson, 2001)

Taxonomic applicability:
Taxonomic applicability: The visual system of the fish (e.g., zebrafish) follows the typical organisation of vertebrates and is often used as a model to study human eye diseases. Although there are some differences, it is plausible to assume that visual function is important for survival across all vertebrates and invertebrates that have eyes.
Sex applicability: Zebrafish are undifferentiated gonochorists since both sexes initially develop an immature ovary (Maack and Segner, 2003). Immature ovary development progresses until approximately the onset of the third week. Later, in female fish immature ovaries continue to develop further, while male fish undergo transformation of ovaries into testes. Final transformation into testes varies among male individuals, however finishes usually around 6 weeks post fertilization. Effects on mortality resulting from altered visual function are therefore expected to be independent of sex.
Life stage applicability: It is plausible to assume that altered visual function of the eye would result in a higher mortality across all life stages. This could be especially true for the embryonic stages, the most sensitive stage of life. Vision plays a crucial role (in the early life stages) of most species, as eye development and establishment of functional vision is essential for perception of food or avoidance of predators for example (Carvalho et al., 2002).

References:
Babkiewicz, E., Bazała, M., Urban, P., Maszczyk, P., Markowska, M., & Maciej Gliwicz, Z. (2020). The effects of temperature on the proxies of visual detection of Danio rerio larvae: observations from the optic tectum. Biology Open, 9(7). https://doi.org/10.1242/BIO.047779
Besson, M., Feeney, W. E., Moniz, I., François, L., Brooker, R. M., Holzer, G., Metian, M., Roux, N., Laudet, V., & Lecchini, D. (2020). Anthropogenic stressors impact fish sensory development and survival via thyroid disruption. Nature Communications, 11(1). https://doi.org/10.1038/s41467-020-17450-8
Brown, S. B., Adams, B. A., Cyr, D. G., & Eales, J. G. (2004). Contaminant effects on the teleost fish thyroid. Environmental Toxicology and Chemistry, 23(7), 1680–1701. https://doi.org/10.1897/03-242
Carvalho, P. S. M., Noltie, D. B., & Tillitt, D. E. (2002). Ontogenetic improvement of visual function in the medaka Oryzias latipes based on an optomotor testing system for larval and adult fish. Animal Behaviour, 64(1), 1–10. https://doi.org/10.1006/anbe.2002.3028
Corral-López, A., Garate-Olaizola, M., Buechel, S. D., Kolm, N., & Kotrschal, A. (2017). On the role of body size, brain size, and eye size in visual acuity. Behavioral Ecology and Sociobiology, 71(12). https://doi.org/10.1007/s00265-017-2408-z
Dehnert, G. K., Karasov, W. H., & Wolman, M. A. (2019). 2,4-Dichlorophenoxyacetic acid containing herbicide impairs essential visually guided behaviors of larval fish. Aquatic Toxicology, 209(October 2018), 1–12. https://doi.org/10.1016/j.aquatox.2019.01.015
Flamarique IN. 2013. Opsin switch reveals function of the ultraviolet cone in fish foraging. Proceedings of the Royal Society B-Biological Sciences 280(1752).
Fuiman LA, Rose KA, Cowan JH, Smith EP. 2006. Survival skills required for predator evasion by fish larvae and their relation to laboratory measures of performance. Animal Behaviour 71:1389-1399.
Heijlen M, Houbrechts A, Bagci E, Van Herck S, Kersseboom S, Esguerra C, Blust R, Visser T, Knapen D, Darras V. 2014. Knockdown of type 3 iodothyronine deiodinase severely perturbs both
Houbrechts AM, Delarue J, Gabriels IJ, Sourbron J, Darras VM. 2016. Permanent Deiodinase Type 2 Deficiency Strongly Perturbs Zebrafish Development, Growth, and Fertility. Endocrinology 157(9):3668-3681.